MNXR144102: RXN-9013.c

Reaction: UDP + gypsogenate-28-beta-D-glucoside = UDP-alpha-D-glucose + gypsogenate
Mass and charge balanced.
EC numbers: 2.4.1; 2.4.1.-

The same reaction in each source database:
- MetaCyc RXN-9013: UDP-alpha-D-glucose + gypsogenate => gypsogenate-28-beta-D-glucoside + UDP
- ModelSEED rxn25304 (RXN-9013.c): H+ + gypsogenate + UDP-GLUCOSE = UDP + gypsogenate-28-beta-D-glucoside
- ModelSEED rxn37393 (RXN-9013.c.metaexp.CPD-12575): UDP-glucose + H+ + gypsogenate = UDP + gypsogenate-28-beta-D-glucoside
